MNXR116067: MTDMBARK-RXN.c

Reaction: 5,10-methenyl-tetrahydrosarcinapterin + a reduced factor 420 = 5,10-methylene-tetrahydrosarcinapterin + an oxidized factor 420
Not balanced or not checked.
EC numbers: 1.5.98.1 (methylenetetrahydromethanopterin dehydrogenase); 1.5.99.-

The same reaction in each source database:
- MetaCyc MTDMBARK-RXN: 5,10-methylene-tetrahydrosarcinapterin + an oxidized factor 420 + H+ <=> 5,10-methenyl-tetrahydrosarcinapterin + a reduced factor 420
- ModelSEED rxn20214 (MTDMBARK-RXN.c): 2 H+ + 5,10-Methylene-H4SPT + Oxidized-Factor-F420 = methenyl-tetrahydrosarcinapterin + Reduced-Factor-F420
